glycerol 3-phosphatase

Organism: Saccharomyces cerevisiae S288C

Subunits
glycerol 3-phosphatase 1 (GPP1, UniProt P41277), EC 3.1.3.21. Major isoform of glycerol-1-phosphate phosphohydrolase involved in glycerol biosynthesis. Plays a role in osmoadaptation and required for adaptation to anaerobic conditions.
 glycerol 3-phosphatase 2 (GPP2, UniProt P40106), EC 3.1.3.21. Glycerol-1-phosphate phosphohydrolase involved in glycerol biosynthesis. Plays a role in osmoadaptation.

Reactions catalysed
Water + Glycerol 3-phosphate => Glycerol + Phosphate